Pathway figure: Metabolites and enzymes of the upstream central carbon metabolism of P
Paper: The Cellular Response to Lanthanum Is Substrate Specific and Reveals a Novel Route for Glycerol Metabolism in Pseudomonas putida KT2440. Matthias Wehrmann, et al. mBio. 2020 Mar-Apr;11(2):e00516-20. PMC7188995, F3

Caption: Metabolites and enzymes of the upstream central carbon metabolism of P. putida KT2440, including the proposed glycerol degradation pathway initiated by PQQ-ADH PedE or PedH or both. Enzymes involved in the specific metabolic steps that were differentially abundant in response to 10 μM La3+ during growth on glycerol are color coded (green = increased, red = decreased, black = not affected). The figure is inspired by a scheme originally published by Nikel et al. () and was redrawn to include the novel metabolic route(s) identified in this study.
